trehalose degradation II (cytosolic)

Organism: Escherichia coli K-12 MG1655
Source: EcoCyc 27.1

Reaction steps:
1. α,α-trehalose + H2O => β-D-glucopyranose + α-D-glucopyranose (EC 3.2.1.28; TREHALA-RXN; location: cytosol, periplasmic space (sensu Gram-negative Bacteria))
   enzyme: trehalase, encoded by treF (b3519); Km α,α-trehalose 1500 µM, α,α-trehalose 1900 µM; evidence: experimental, PMID 8892826. Note: The enzyme does not hydrolyze lactose, maltose or sucrose. Its activity decreases with increasing salt concentration [PMID 8892826].
   enzyme: trehalase, encoded by treA (b1197); inhibited by casuarine; Km α,α-trehalose 310 µM, α,α-trehalose 410 µM; kcat α,α-trehalose 199 /s; evidence: experimental, PMID 2820965, 8081287, 17455176. Note: The enzyme does not hydrolyze maltose, maltooligosaccharides, sucrose or lactose [PMID 2820965].
2. D-glucopyranose + ATP => D-glucopyranose 6-phosphate + ADP + H+ (EC 2.7.1.1, 2.7.1.2; GLUCOKIN-RXN)
   enzyme: glucokinase, encoded by glk (b2388); inhibited by D-glucosamine, phosphoenolpyruvate (competitive), N-acetyl-β-D-glucosamine; Km ATP 3760 µM, D-glucopyranose 780 µM; evidence: experimental, PMID 9023215, 14103281, 1097393. Note: The enzyme has weak activity towards mannose and galactose and no activity towards fructose [PMID 9023215].  Phosphoenolpyruvate was shown to inhibit purified, recombinant glucokinase competitively with respect to ATP, with a Ki value of 0.1 mM [PMID 17307338].

Genes (3): treF, treA, glk

Identifier: PWY0-1182
Pathway class: Trehalose Degradation
Linked pathways: β-D-glucose 6-phosphate -> glycolysis I (from glucose 6-phosphate); α,α-trehalose -> trehalose biosynthesis I
Evidence: experimental

Summary:
While E. coli only synthesizes trehalose under conditions of high osmolarity, it can degrade the sugar under conditions of both low and high osmolarity and can utilize it as the sole carbon source. Different pathways are employed under different osmolarity conditions.

Under high osmotic conditions the bacterium synthesizes large amounts of trehalose, which is used as an osmoprotectant [PMID 3131312]. Trehalose molecules that leak from the cytoplasm into the periplasm can be recycled by the action of the TreA, a periplasmic trehalase (see trehalose degradation VI (periplasmic)).

A second trehalase, TreF, is located in the cytoplasm and is active during the transition period between high and low osmolarity. As the cells are shifting their metabolism to adjust to low osmolarity, TreF removes the internal pool of trehalose. The relatively low enzymatic activity of TreF is low enough not to compromise the biosynthesis of trehalose during high osmolarity, yet is sufficient to degrade the accumulated trehalose after the return to normal conditions, when no more biosynthesis occurs [PMID 8892826].
